Hyperleptinemia results in systemic inflammation and the exacerbation of ischemia-reperfusion myocardial injury
Hyperleptinemia results in systemic inflammation and the exacerbation of ischemia-reperfusion myocardial injury. Ekaterina A. Polyakova, et al. Heliyon. 2021 Nov;7(11):e08491. PMC8640453, F6

Potential mechanisms by which hyperleptinemia influences cardiac function, and potential association with the JAK/STAT pathway according to the results of our study. Hyperleptinemia may exert maladaptive effects through hemodynamic factors, such as increased heart rate and blood pressure, metabolic and inflammatory changes, including dyslipidemia, reduced cardiac output, or structural cardiac changes, such as myocardial hypertrophy.
